# RPRD1B (regulation of nuclear pre-mRNA domain containing 1B)

Organism: Homo sapiens
Source: OmniPath curated transcription factor targets

Targets, with the resources that list them (1):
- CCNB1 (cyclin B1): SIGNOR; PMID 30518842
